Isopentenyl diphosphate biosynthesis via DXP pathway in Phenylobacterium zucineum (strain HLK1)

Class: Isoprenoid biosynthesis

Sub-pathway: isopentenyl diphosphate from 1-deoxy-D-xylulose 5-phosphate
Step 6 of 6: 4-hydroxy-3-methylbut-2-enyl diphosphate reductase, gene ispH (PHZ_c2893), UniProt B4R8T7, EC 1.17.7.4
  isopentenyl diphosphate + 2 oxidized [2Fe-2S]-[ferredoxin] + H2O = (2E)-4-hydroxy-3-methylbut-2-enyl diphosphate + 2 reduced [2Fe-2S]-[ferredoxin] + 2 H(+) [RHEA:24488]
  dimethylallyl diphosphate + 2 oxidized [2Fe-2S]-[ferredoxin] + H2O = (2E)-4-hydroxy-3-methylbut-2-enyl diphosphate + 2 reduced [2Fe-2S]-[ferredoxin] + 2 H(+) [RHEA:24825]
  Cofactors: [4Fe-4S] cluster
  Evidence for the pathway: by sequence model
